palmitoyl-CoA(4-) (Homo sapiens): relations recorded in HumanCyc
These relations were computed from reaction records, so a cited paper may support only one of the underlying steps.

palmitoyl-CoA(4-) is used to produce N-hexadecanoylsphinganine; O-palmitoyl-L-carnitine [PMID 1735445, 1988962, 2355017, 6361812, 7892212, 9344464 and 6 more]; cholesteryl palmitate [PMID 2760547, 7822296, 9242919]; hexadecanal; hexadecanoate.
palmitoyl-CoA(4-) reacts with (R)-carnitine [PMID 1735445, 1988962, 2355017, 6361812, 7892212]; cholesterol [PMID 2760547, 7822296, 9242919]; sphinganine(1+).